Lipo-PGE1 suppresses collagen production in human dermal fibroblasts via the ERK/Ets-1 signaling pathway
Lipo-PGE1 suppresses collagen production in human dermal fibroblasts via the ERK/Ets-1 signaling pathway. Yoolhee Yang, et al. PLoS One. 2017;12(6):e0179614. PMC5482458, F5

Lipo-PGE1 strongly inhibits collagen synthesis in HDFs. Furthermore, an ERK- and Ets-1-dependent pathway is involved in Lipo-PGE1-inhibited collagen production. Lipo-PGE1 can be modulated to down-regulate collagen synthesis in human HDFs and may provide a therapeutic approach to inhibit fibrosis and its roles in the pathogenesis of skin disorders.

Candidate Homo sapiens genes, from OCR of the figure and alias matching: MAPK3, ETS1, MAPK1
